superpathway of phenylethylamine degradation

Source: MetaCyc pathway diagram

Identifier: PWY-6071

Processes:
1. H2O + 2-phenylethylamine + O2 => phenylacetaldehyde + ammonium + hydrogen peroxide
   catalysed by: TynA (needs or is activated by Cu2+ [outer membrane-bounded periplasmic space], topaquinone [outer membrane-bounded periplasmic space]) (inhibited by phenelzine [outer membrane-bounded periplasmic space], clorgyline [outer membrane-bounded periplasmic space], Hg2+ [outer membrane-bounded periplasmic space], isoniazid [outer membrane-bounded periplasmic space], pargyline [outer membrane-bounded periplasmic space], hydroxylamine [outer membrane-bounded periplasmic space], iproniazid [outer membrane-bounded periplasmic space], semicarbazide [outer membrane-bounded periplasmic space]); monoamine oxidase
2. H2O + phenylacetaldehyde + NAD+ <=> phenylacetate + 2 H+ + NADH
   catalysed by: ALDHI; benzaldehyde dehydrogenase; PeaE; fatty aldehyde dehydrogenase [peroxisomal membrane]; FeaB (inhibited by phenylacetaldehyde); StyD; phenylacetaldehyde dehydrogenase
3. ATP + coenzyme A + phenylacetate => phenylacetyl-CoA + AMP + diphosphate
   catalysed by: PaaK (needs or is activated by Mg2+) (inhibited by fluoride, Ni2+, Zn2+, Cu2+); phenylacetate-CoA ligase (anaerobic); Phl
4. O2 + NADPH + phenylacetyl-CoA + H+ => 2-(1,2-epoxy-1,2-dihydrophenyl)acetyl-CoA + H2O + NADP+
   catalysed by: ring 1,2-phenylacetyl-CoA epoxidase (PaaC, PaaB, PaaA, PaaE); phenylacetyl-CoA 1,2-epoxidase (PaaB, PaaC, PaaA, PaaE)
5. 2-(1,2-epoxy-1,2-dihydrophenyl)acetyl-CoA <=> 2-oxepin-2(3H)-ylideneacetyl-CoA
   catalysed by: PaaG
6. 2-oxepin-2(3H)-ylideneacetyl-CoA + H2O => 3-oxo-5,6-didehydrosuberyl-CoA semialdehyde
   catalysed by: PaaZ (inhibited by 2-hydroxycyclohepta-1,4,6-triene-1-carboxyl-CoA)
7. H2O + NADP+ + 3-oxo-5,6-didehydrosuberyl-CoA semialdehyde => 2 H+ + 3-oxo-5,6-didehydrosuberyl-CoA + NADPH
   catalysed by: PaaZ
8. 3-oxo-5,6-didehydrosuberyl-CoA + coenzyme A => acetyl-CoA + trans-2,3-dehydroadipyl-coA
   catalysed by: PaaJ; 3-ketoacyl-CoA thiolase, peroxisomal [peroxisome]; 3-ketoacyl-CoA thiolase / 3-oxoacyl CoA thiolase
9. acetyl-CoA + succinyl-CoA => 3-oxoadipyl-CoA + coenzyme A
   catalysed by: PcaF (inhibited by 5-chloro-4-oxopentanoate, 2-hydroxy-3-oxoadipate, hydrogen cyanide, Cu2+, 2-chloro-3-oxoadipate, Zn2+); PaaJ; PcaF
10. H+ + 3-oxoadipyl-CoA + NADH <=> NAD+ + (3S)-hydroxyadipyl-CoA
   catalysed by: PaaH
11. (3S)-hydroxyadipyl-CoA <=> trans-2,3-dehydroadipyl-coA + H2O
   catalysed by: PaaF
